Trim37 (MGI:MGI:2153072)
GO-CAM causal activity model. Organism: Mus musculus.

Annotated activities:
- Trim37 has chromatin binding [direct assay: PMID 24105743]